MNXR116738: sortase B

Reaction: a protein with NPXTN motif + a pentaglycine cross-bridge of peptidoglycan + H2O = a protein with NPXT carboxyl end attached to a pentaglycine cross-bridge of peptidoglycan + N-terminal L-asparagine residue
Not balanced or not checked.
Compounds:
- a protein with NPXTN motif (MNXM1096832; metacycM:Protein-with-NPXTN-motif)
- a pentaglycine cross-bridge of peptidoglycan (MNXM11169; metacycM:CPD-12106)
- H2O (WATER; mnx:WATER), H2O, charge 0, SMILES [H]O[H]
- a protein with NPXT carboxyl end attached to a pentaglycine cross-bridge of peptidoglycan (MNXM16871; metacycM:CPD-12109)
- N-terminal L-asparagine residue (MNXM59316; chebi:50348), C4H7N2O2*, charge 0, SMILES [*]C(=O)[C@@H](N)CC(N)=O
EC numbers: 3.4.22.71 (sortase B)

The same reaction in each source database:
- MetaCyc RXN-11148: H2O + a protein with NPXTN motif + a pentaglycine cross-bridge of peptidoglycan => a protein with NPXT carboxyl end attached to a pentaglycine cross-bridge of peptidoglycan + a peptide with an N-terminal L-asparagine
